Organism: Homo sapiens

Regulation collected from pathway and interaction resources:
PEX26 (Peroxisome assembly protein 26) activates [this gene product] [HINT, HPRD, SIGNOR, SPIKE; PMID 12717447, 16257970, 30366024, 17145710]
AR (Androgen receptor) regulates transcription of [this gene product] [DoRothEA-reviews, DoRothEA confidence A; PMID 17721441]
Binding partners, no direction known: ATF7IP [HPRD, SPIKE; PMID 15231748]

Intercellular roles and location: intracellular

Target: PEX6
Identifier: Q13608
Protein name: Peroxisomal ATPase PEX6